polybrominated phenols biosynthesis (MetaCyc pathway; reactions matched in BKMS-react)

- chorismate lyase (EC 4.1.3.40) [Escherichia coli K-12 ubiC]: chorismate = 4-hydroxybenzoate + pyruvate
   note: UbiC; natural substrates
   ids: KEGG R01302; MetaCyc CHORPYRLY-RXN; SABIO-RK 1517; BRENDA BR48792
- 4-hydroxybenzoate brominase (decarboxylating) (EC 1.14.19.55); no enzyme assigned: 4-hydroxybenzoate + NADPH + bromide + O2 + H+ = 3-bromo-4-hydroxybenzoate + NADP+ + 2 H2O
   note: natural substrates
   ids: MetaCyc RXN-19061; BRENDA BR52352
- no enzyme assigned; 4-hydroxybenzoate brominase (decarboxylating) (EC 1.14.19.55): 3-bromo-4-hydroxybenzoate + NADPH + bromide + O2 + H+ = 2,4-dibromophenol + NADP+ + CO2 + 2 H2O
   note: natural substrates
   ids: MetaCyc RXN-19062; BRENDA BR52353
- 4-hydroxybenzoate brominase (decarboxylating) (EC 1.14.19.55): 2,4-dibromophenol + bromide + dioxygen + NADPH + H+ = 2,4,6-tribromophenol + H2O + NADP+
   note: natural substrates
   ids: MetaCyc RXN-19104
Gene names in square brackets are Swiss-Prot proteins with that EC number.